Candidate Homo sapiens genes, from OCR of the figure and alias matching: LAG3, ADO, HGF, CCL2
Candidate Mus musculus genes, from OCR of the figure and alias matching: Ado, Il34, Hgf, Ccl2, Caf

Caption: Cellular and soluble factors in MPM-ME. The interconnection between tumor cells and the surrounding stromal and immune component is necessary to create a permissive environment for cancer growth, immune escape and invasiveness []. Tumor cells, by the release of the growth factors FGF-2 and PDGF-AA, recruited fibroblast at tumor sites promoting their pro-tumoral activity as CAFs. In turn, these CAFs secreted the HGFs, produced ECM-related proteins, expressed the CTGF and other cytokines supporting tumor growth [,]. Additionally, MPM cells have been found to express the CTGF as modulator of ECM-related proteins and supporter of cancer invasiveness []. CAFs as well as tumor cells, via the release of the angiogenic VEGF, promoted the recruitment of endothelial cells and the vasculogenesis [,,]. Exhausted Th and CD8+ T cells are also present in TME, characterized by the expression of immune checkpoint molecules, such as PD-1, TIM3, LAG3 []. Moreover, PD-L1 signaling induced Th cells reprogramming in Treg cells []. Moreover, the NK cells showed an immunosuppressive phenotype and low cytotoxicity []. TAMs, which represent the most abundant immune population [], are recruited at tumor sites by tumor-produced CCL2 []. MPM cells enhance the malignancy of macrophages via the release of TGF-β, IL-10, exosomes (EVs) and M-CSF []. The presence of M-CSF and IL-34 was associated with short survival and chemoresistance [,]. Recently, the inhibition of CSF-1R has been shown to reduce mesothelioma progression and increase the susceptibility of MPM to immune checkpoint inhibitors []. The activation of the IL-1β/IL-1R signaling pathway in tumors by TAMs is correlated with the acquisition of a CSC-like phenotype []. As observed in other tumor types, adenosine (ADO) pathways may be involved in MM cells-TAMs interaction, inducing the release of pro-tumoral cytokines and promoting TAMs proliferation [,,]. Although limited data indicate its involvement in MPM immunosuppression [], a deep investigation is required. This figure was prepared using a template on the Servier medical art website (http://smart.servier.com/).
Paper: Mesothelioma Malignancy and the Microenvironment: Molecular Mechanisms. Francesca Cersosimo, et al. Cancers (Basel). 2021 Nov;13(22):5664. PMC8616064, F2
Pathway figure: Mesothelioma Malignancy and the Microenvironment: Molecular Mechanisms
